current targets of nuclear DNA repair pathway proteins and their functions
Targeting DNA repair pathways for cancer treatment: what's new?. Mark R Kelley, et al. Future Oncol. ;10(7):1215-1237. PMC4125008, F1

Possible Homo sapiens genes, matched automatically to the figure's text: MGMT, MSH2, XPA, PARP1, POLB, RAD51, FEN1
Possible Mus musculus genes, matched automatically to the figure's text: Mgmt, Msh2, Xpa, Parp1, Polb, Rad51, Fen1
